# ADORA3
Type: protein
Organism: Homo sapiens
Identifier: P0DMS8
Protein name: Adenosine receptor A3

Targets:
- ADORA3 up-regulates the activity of GNA15 by binding. PMID 37742189, PMID 35302493
- ADORA3 up-regulates the activity of GNAI1 by binding. PMID 31160049, PMID 35302493
- ADORA3 up-regulates the activity of GNAI2 by binding. PMID 35302493
- ADORA3 up-regulates the activity of GNAI3 by binding. PMID 31160049
- ADORA3 up-regulates the activity of GNAO1 by binding. PMID 37742189, PMID 35302493